ACSL4 mutation
KEGG variant 2182v1, Homo sapiens
Type: Loss of function
Gene: ACSL4  acyl-CoA synthetase long chain family member 4

Variations
- mutations; OmimVar: 300157

Networks
- Ferroptosis (nt06525)

Diseases
- X-linked intellectual developmental disorder (H00480)

References
- Meloni I et al. FACL4, encoding fatty acid-CoA ligase 4, is mutated in nonspecific X-linked mental retardation. Nat Genet 30:436-40 (2002) doi:10.1038/ng857
- Doll S et al. ACSL4 dictates ferroptosis sensitivity by shaping cellular lipid composition. Nat Chem Biol 13:91-98 (2017) doi:10.1038/nchembio.2239
- Cui Y et al. ACSL4 exacerbates ischemic stroke by promoting ferroptosis-induced brain injury and neuroinflammation. Brain Behav Immun 93:312-321 (2021) doi:10.1016/j.bbi.2021.01.003
